A compound

[Properties]
* Formula: C3H7ClO2
* Exact mass: 110.0135
* Mol weight: 110.54

[Classification]
* Pesticides > Pesticides > Rodenticides > Others

The compound described above: alpha-Chlorohydrin
KEGG compound C18676
Also called: 3-Monochloro-1,2-propanediol

[Cross-references]
* CAS: 96-24-2
* PubChem: 124489350
